Equation: XMP + L-glutamine + ATP + H2O = GMP + L-glutamate + AMP + diphosphate + 2 H(+)
Participants:
- XMP [5'-xanthylate(2−)]: CHEBI:57464; formula C10H11N4O9P, charge -2; SMILES O=c1[nH]c(=O)c2ncn([C@@H]3O[C@H](COP(=O)([O-])[O-])[C@@H](O)[C@H]3O)c2[nH]1
- L-glutamine [L-glutamine zwitterion]: CHEBI:58359; formula C5H10N2O3, charge 0; SMILES NC(=O)CC[C@H]([NH3+])C(=O)[O-]
- ATP [ATP(4−)]: CHEBI:30616; formula C10H12N5O13P3, charge -4; SMILES Nc1ncnc2c1ncn2[C@@H]1O[C@H](COP(=O)([O-])OP(=O)([O-])OP(=O)([O-])[O-])[C@@H](O)[C@H]1O
- H2O [water]: CHEBI:15377; formula H2O, charge 0; SMILES O
- GMP [guanosine 5'-monophosphate(2−)]: CHEBI:58115; formula C10H12N5O8P, charge -2; SMILES Nc1nc2c(ncn2[C@@H]2O[C@H](COP(=O)([O-])[O-])[C@@H](O)[C@H]2O)c(=O)[nH]1
- L-glutamate [L-glutamate(1−)]: CHEBI:29985; formula C5H8NO4, charge -1; SMILES [NH3+][C@@H](CCC(=O)[O-])C(=O)[O-]
- AMP [adenosine 5'-monophosphate(2−)]: CHEBI:456215; formula C10H12N5O7P, charge -2; SMILES Nc1ncnc2c1ncn2[C@@H]1O[C@H](COP(=O)([O-])[O-])[C@@H](O)[C@H]1O
- diphosphate [diphosphate(3−)]: CHEBI:33019; formula HO7P2, charge -3; SMILES O=P([O-])([O-])OP(=O)([O-])O
- 2 x H(+) [hydron]: CHEBI:15378; formula H, charge 1; SMILES [H+]
Reaction SMILES (left to right): O=C1NC(=O)C2=C(N1)N([C@@H]1O[C@H](COP(=O)([O-])[O-])[C@@H](O)[C@H]1O)C=N2.NC(=O)CC[C@H]([NH3+])C(=O)[O-].NC1=NC=NC2=C1N=CN2[C@@H]1O[C@H](COP(=O)([O-])OP(=O)([O-])OP(=O)([O-])[O-])[C@@H](O)[C@H]1O.[H]O[H]>>NC1=NC2=C(N=CN2[C@@H]2O[C@H](COP(=O)([O-])[O-])[C@@H](O)[C@H]2O)C(=O)N1.[NH3+][C@@H](CCC(=O)[O-])C(=O)[O-].NC1=NC=NC2=C1N=CN2[C@@H]1O[C@H](COP(=O)([O-])[O-])[C@@H](O)[C@H]1O.O=P([O-])([O-])OP(=O)([O-])O.[H+].[H+]
Status: approved, chemically balanced.

Enzymes curated in Swiss-Prot (663 proteins, 636 organisms):
- Aspergillus fumigatus (strain ATCC MYA-4609 / CBS 101355 / FGSC A1100 / Af293) (Neosartorya fumigata): gua1 (Q4WFT3; experimental; PMID:35102890)
- Cryptococcus neoformans (strain H99 / ATCC 208821 / CBS 10515 / FGSC 9487) (Cryptococcus neoformans var. grubii serotype A): GUA1 (J9VUY6; experimental; PMID:28062578)
- Escherichia coli (strain K12): guaA (P04079; physiological direction left-to-right; experimental; PMID:9890911)
- Homo sapiens (Human): GMPS (P49915; physiological direction left-to-right; experimental; PMID:8089153)
- Mus musculus (Mouse): Gmps (Q3THK7; physiological direction left-to-right; experimental; PMID:240826)
- Mycobacterium tuberculosis (strain ATCC 25618 / H37Rv): guaA (P9WMS7; experimental; PMID:22119138)
- Plasmodium falciparum (isolate 3D7): GMPS (Q8IJR9; physiological direction left-to-right; experimental; PMID:17868038, PMID:21413787, PMID:26592566, PMID:32358899)
- Rattus norvegicus (Rat): Gmps (Q4V7C6; physiological direction left-to-right; experimental; PMID:3436958)
- Acetivibrio thermocellus (strain ATCC 27405 / DSM 1237 / JCM 9322 / NBRC 103400 / NCIMB 10682 / NRRL B-4536 / VPI 7372) (Clostridium thermocellum): guaA (A3DCD4; by sequence model)
- Acinetobacter baylyi (strain ATCC 33305 / BD413 / ADP1): guaA (Q6FFN2; by sequence model)
- Actinobacillus pleuropneumoniae serotype 3 (strain JL03): guaA (B0BUF0; by sequence model)
- Actinobacillus pleuropneumoniae serotype 5b (strain L20): guaA (A3MZV8; by sequence model)
- Actinobacillus pleuropneumoniae serotype 7 (strain AP76): guaA (B3H120; by sequence model)
- Actinobacillus succinogenes (strain ATCC 55618 / DSM 22257 / CCUG 43843 / 130Z): guaA (A6VMR9; by sequence model)
- Aeromonas hydrophila subsp. hydrophila (strain ATCC 7966 / DSM 30187 / BCRC 13018 / CCUG 14551 / JCM 1027 / KCTC 2358 / NCIMB 9240 / NCTC 8049): guaA (A0KJS0; by sequence model)
- Aeromonas salmonicida (strain A449): guaA (A4SM23; by sequence model)
- Aeropyrum pernix (strain ATCC 700893 / DSM 11879 / JCM 9820 / NBRC 100138 / K1): guaA (Q9Y933)
- Afipia carboxidovorans (strain ATCC 49405 / DSM 1227 / KCTC 32145 / OM5) (Oligotropha carboxidovorans): guaA (B6JHM4; by sequence model)
- Agathobacter rectalis (strain ATCC 33656 / DSM 3377 / JCM 17463 / KCTC 5835 / VPI 0990) (Eubacterium rectale): guaA (C4ZCQ4; by sequence model)
- Agrobacterium fabrum (strain C58 / ATCC 33970) (Agrobacterium tumefaciens (strain C58)): guaA (Q8UIL2; by sequence model)
- Albidiferax ferrireducens (strain ATCC BAA-621 / DSM 15236 / T118) (Rhodoferax ferrireducens): guaA (Q21W48; by sequence model)
- Alcanivorax borkumensis (strain ATCC 700651 / DSM 11573 / NCIMB 13689 / SK2): guaA (Q0VNF0; by sequence model)
- Aliarcobacter butzleri (strain RM4018) (Arcobacter butzleri): guaA (A8ETA7; by sequence model)
- Aliivibrio fischeri (strain ATCC 700601 / ES114) (Vibrio fischeri): guaA (Q5E763; by sequence model)
- Aliivibrio fischeri (strain MJ11) (Vibrio fischeri): guaA (B5FAY1; by sequence model)
- Aliivibrio salmonicida (strain LFI1238) (Vibrio salmonicida (strain LFI1238)): guaA (B6EGZ6; by sequence model)
- Alkalilimnicola ehrlichii (strain ATCC BAA-1101 / DSM 17681 / MLHE-1): guaA (Q0A9W8; by sequence model)
- Alkaliphilus metalliredigens (strain QYMF): guaA (A6TLR3; by sequence model)
- Alteromonas mediterranea (strain DSM 17117 / CIP 110805 / LMG 28347 / Deep ecotype): guaA (B4RV80; by sequence model)
- Anaplasma marginale (strain Florida): guaA (B9KH18; by sequence model)
- Anaplasma marginale (strain St. Maries): guaA (Q5P9L5; by sequence model)
- Aquifex aeolicus (strain VF5): guaA (O66601)
- Archaeoglobus fulgidus (strain ATCC 49558 / DSM 4304 / JCM 9628 / NBRC 100126 / VC-16): guaAA (O28949; by sequence model); guaAB (O29986)
- Aromatoleum aromaticum (strain DSM 19018 / LMG 30748 / EbN1) (Azoarcus sp. (strain EbN1)): guaA (Q5NYE5; by sequence model)
- Aspergillus nidulans (strain FGSC A4 / ATCC 38163 / CBS 112.46 / NRRL 194 / M139) (Emericella nidulans): gua1 (Q5B1L4; by similarity)
- Aspergillus oryzae (strain ATCC 42149 / RIB 40) (Yellow koji mold): gua1 (Q2UFN0; by similarity)
- Azoarcus olearius: guaA (A1K5U3; by sequence model)
- Bacillus anthracis: guaA (Q81VE0; by sequence model)
- Bacillus anthracis (strain A0248): guaA (C3PBL1; by sequence model)
- Bacillus anthracis (strain CDC 684 / NRRL 3495): guaA (C3L508; by sequence model)
- Bacillus cereus (strain 03BB102): guaA (C1EUB4; by sequence model)
- Bacillus cereus (strain AH820): guaA (B7JM61; by sequence model)
- Bacillus cereus (strain ATCC 10987 / NRS 248): guaA (Q73ER7; by sequence model)
- Bacillus cereus (strain ATCC 14579 / DSM 31 / CCUG 7414 / JCM 2152 / NBRC 15305 / NCIMB 9373 / NCTC 2599 / NRRL B-3711): guaA (Q81IS3; by sequence model)
- Bacillus cereus (strain B4264): guaA (B7H4Q8; by sequence model)
- Bacillus cereus (strain G9842): guaA (B7IUT1; by sequence model)
- Bacillus cereus (strain ZK / E33L): guaA (Q63GV4; by sequence model)
- Bacillus cytotoxicus (strain DSM 22905 / CIP 110041 / 391-98 / NVH 391-98): guaA (A7GKG1; by sequence model)
- Bacillus licheniformis (strain ATCC 14580 / DSM 13 / JCM 2505 / CCUG 7422 / NBRC 12200 / NCIMB 9375 / NCTC 10341 / NRRL NRS-1264 / Gibson 46): guaA (Q65MU0; by sequence model)
- Bacillus mycoides (strain KBAB4) (Bacillus weihenstephanensis): guaA (A9VQG9; by sequence model)
- Bacillus pumilus (strain SAFR-032): guaA (A8FAH5; by sequence model)
- Bacillus subtilis (strain 168): guaA (P29727)
- Bacillus thuringiensis (strain Al Hakam): guaA (A0R8W7; by sequence model)
- Bacillus thuringiensis subsp. konkukian (strain 97-27): guaA (Q6HPC6; by sequence model)
- Bacillus velezensis (strain DSM 23117 / BGSC 10A6 / LMG 26770 / FZB42) (Bacillus amyloliquefaciens subsp. plantarum): guaA (A7Z235; by sequence model)
- Bacteroides fragilis (strain ATCC 25285 / DSM 2151 / CCUG 4856 / JCM 11019 / LMG 10263 / NCTC 9343 / Onslow / VPI 2553 / EN-2): guaA (Q5LGV6; by sequence model)
- Bacteroides fragilis (strain YCH46): guaA (Q64XQ7; by sequence model)
- Bacteroides thetaiotaomicron (strain ATCC 29148 / DSM 2079 / JCM 5827 / CCUG 10774 / NCTC 10582 / VPI-5482 / E50): guaA1 (Q89ZV6); guaA2 (Q8A525)
- Bartonella bacilliformis (strain ATCC 35685 / KC583 / Herrer 020/F12,63): guaA (A1URR0; by sequence model)
- Bartonella henselae (strain ATCC 49882 / DSM 28221 / CCUG 30454 / Houston 1) (Rochalimaea henselae): guaA (Q6G5J3; by sequence model)
- Bartonella quintana (strain Toulouse) (Rochalimaea quintana): guaA (Q6G197; by sequence model)
- Baumannia cicadellinicola subsp. Homalodisca coagulata: guaA (Q1LSJ1; by sequence model)
- Bdellovibrio bacteriovorus (strain ATCC 15356 / DSM 50701 / NCIMB 9529 / HD100): guaA (Q6MLD2; by sequence model)
- Bifidobacterium longum (strain NCC 2705): guaA (Q8G5P4; by sequence model)
- Blochmanniella floridana: guaA (Q7VRS2; by sequence model)
- Blochmanniella pennsylvanica (strain BPEN): guaA (Q492E5; by sequence model)
- Bordetella avium (strain 197N): guaA (Q2L1U0; by sequence model)
- Bordetella bronchiseptica (strain ATCC BAA-588 / NCTC 13252 / RB50) (Alcaligenes bronchisepticus): guaA (Q7WK13; by sequence model)
- Bordetella parapertussis (strain 12822 / ATCC BAA-587 / NCTC 13253): guaA (Q7WAV6; by sequence model)
- Bordetella pertussis (strain Tohama I / ATCC BAA-589 / NCTC 13251): guaA (Q7VVM4; by sequence model)
- Bordetella petrii (strain ATCC BAA-461 / DSM 12804 / CCUG 43448 / CIP 107267 / Se-1111R): guaA (A9IKK0; by sequence model)
- Borrelia garinii subsp. bavariensis (strain ATCC BAA-2496 / DSM 23469 / PBi) (Borreliella bavariensis): guaA (Q6ASN4; by sequence model)
- Borreliella burgdorferi (strain ATCC 35210 / DSM 4680 / CIP 102532 / B31) (Borrelia burgdorferi): guaA (P0CL64)
- Borreliella burgdorferi (strain N40) (Borrelia burgdorferi): guaA (E4QHI6)
- Brachyspira hyodysenteriae (strain ATCC 49526 / WA1): guaA (C0QYF1; by sequence model)
- Bradyrhizobium diazoefficiens (strain JCM 10833 / BCRC 13528 / IAM 13628 / NBRC 14792 / USDA 110): guaA (Q89N53; by sequence model)
- Bradyrhizobium sp. (strain ORS 278): guaA (A4YSU1; by sequence model)
- Brucella abortus (strain 2308): guaA (Q2YK38; by sequence model)
- Brucella abortus (strain S19): guaA (B2SBN5; by sequence model)
- Brucella abortus biovar 1 (strain 9-941): guaA (Q577H0; by sequence model)
- Brucella canis (strain ATCC 23365 / NCTC 10854 / RM-666): guaA (A9MEB0; by sequence model)
- Brucella melitensis biotype 1 (strain ATCC 23456 / CCUG 17765 / NCTC 10094 / 16M): guaA (Q8YBL2; by sequence model)
- Brucella melitensis biotype 2 (strain ATCC 23457): guaA (C0RKS9; by sequence model)
- Brucella ovis (strain ATCC 25840 / 63/290 / NCTC 10512): guaA (A5VU71; by sequence model)
- Brucella suis (strain ATCC 23445 / NCTC 10510): guaA (A9WY54; by sequence model)
- Brucella suis biovar 1 (strain 1330): guaA (Q8FWT4; by sequence model)
- Burkholderia ambifaria (strain ATCC BAA-244 / DSM 16087 / CCUG 44356 / LMG 19182 / AMMD) (Burkholderia cepacia (strain AMMD)): guaA (Q0BE45; by sequence model)
- Burkholderia ambifaria (strain MC40-6): guaA (B1YS44; by sequence model)
- Burkholderia cenocepacia (strain ATCC BAA-245 / DSM 16553 / LMG 16656 / NCTC 13227 / J2315 / CF5610) (Burkholderia cepacia (strain J2315)): guaA (B4EC68; by sequence model)
- Burkholderia cenocepacia (strain HI2424): guaA (A0K8B3; by sequence model)
- Burkholderia lata (strain ATCC 17760 / DSM 23089 / LMG 22485 / NCIMB 9086 / R18194 / 383): guaA (Q39F73; by sequence model)
- Burkholderia mallei (strain ATCC 23344): guaA (Q62JF6; by sequence model)
- Burkholderia mallei (strain NCTC 10229): guaA (A2SBA7; by sequence model)
- Burkholderia mallei (strain NCTC 10247): guaA (A3MKQ7; by sequence model)
- Burkholderia mallei (strain SAVP1): guaA (A1V534; by sequence model)
- Burkholderia multivorans (strain ATCC 17616 / 249): guaA (A9AIP4; by sequence model)
- Burkholderia orbicola (strain AU 1054): guaA (Q1BHF2; by sequence model)
- Burkholderia orbicola (strain MC0-3): guaA (B1JUC0; by sequence model)
- Burkholderia pseudomallei (strain 1106a): guaA (A3NWJ3; by sequence model)
- Burkholderia pseudomallei (strain 1710b): guaA (Q3JR65; by sequence model)
- Burkholderia pseudomallei (strain 668): guaA (A3NAR3; by sequence model)
- Burkholderia pseudomallei (strain K96243): guaA (Q63T42; by sequence model)
- Burkholderia vietnamiensis (strain G4 / LMG 22486) (Burkholderia cepacia (strain R1808)): guaA (A4JF45; by sequence model)
- Caenorhabditis elegans: gmps-1 (Q09580)
- Caldanaerobacter subterraneus subsp. tengcongensis (strain DSM 15242 / JCM 11007 / NBRC 100824 / MB4) (Thermoanaerobacter tengcongensis): guaA (Q8RC63; by sequence model)
- Caldicellulosiruptor bescii (strain ATCC BAA-1888 / DSM 6725 / KCTC 15123 / Z-1320) (Anaerocellum thermophilum): guaA (B9MS76; by sequence model)
- Caldicellulosiruptor saccharolyticus (strain ATCC 43494 / DSM 8903 / Tp8T 6331): guaA (A4XKX8; by sequence model)
- Campylobacter fetus subsp. fetus (strain 82-40): guaA (A0RQD7; by sequence model)
- Campylobacter hominis (strain ATCC BAA-381 / DSM 21671 / CCUG 45161 / LMG 19568 / NCTC 13146 / CH001A): guaA (A7I131; by sequence model)
- Campylobacter jejuni (strain RM1221): guaA (Q5HTL3; by sequence model)
- Campylobacter jejuni subsp. doylei (strain ATCC BAA-1458 / RM4099 / 269.97): guaA (A7H2D2; by sequence model)
- Campylobacter jejuni subsp. jejuni serotype O:2 (strain ATCC 700819 / NCTC 11168): guaA (Q9PN49)
- Campylobacter jejuni subsp. jejuni serotype O:23/36 (strain 81-176): guaA (A1W0N3; by sequence model)
- Campylobacter jejuni subsp. jejuni serotype O:6 (strain 81116 / NCTC 11828): guaA (A8FMV3; by sequence model)
- Campylobacter lari (strain RM2100 / D67 / ATCC BAA-1060): guaA (B9KFL4; by sequence model)
- Candida albicans (strain SC5314 / ATCC MYA-2876) (Yeast): GUA1 (Q5APF2; by similarity)
- Candida glabrata (strain ATCC 2001 / BCRC 20586 / JCM 3761 / NBRC 0622 / NRRL Y-65 / CBS 138) (Yeast) (Nakaseomyces glabratus): GUA1 (Q6FUF3; by similarity)
- Carboxydothermus hydrogenoformans (strain ATCC BAA-161 / DSM 6008 / Z-2901): guaA (Q3AD70; by sequence model)
- Caulobacter vibrioides (strain ATCC 19089 / CIP 103742 / CB 15) (Caulobacter crescentus): guaA (Q9A7U9; by sequence model)
- Caulobacter vibrioides (strain NA1000 / CB15N) (Caulobacter crescentus): guaA (B8GVI7; by sequence model)
- Cellvibrio japonicus (strain Ueda107) (Pseudomonas fluorescens subsp. cellulosa): guaA (B3PIG3; by sequence model)
- Cereibacter sphaeroides (strain ATCC 17023 / DSM 158 / JCM 6121 / CCUG 31486 / LMG 2827 / NBRC 12203 / NCIMB 8253 / ATH 2.4.1.) (Rhodobacter sphaeroides): guaA (Q3J210; by sequence model)
- Cereibacter sphaeroides (strain ATCC 17025 / ATH 2.4.3) (Rhodobacter sphaeroides): guaA (A4WTP4; by sequence model)
- Cereibacter sphaeroides (strain ATCC 17029 / ATH 2.4.9) (Rhodobacter sphaeroides): guaA (A3PK79; by sequence model)
- Cereibacter sphaeroides (strain KD131 / KCTC 12085) (Rhodobacter sphaeroides): guaA (B9KT27; by sequence model)
- Chlamydia caviae (strain ATCC VR-813 / DSM 19441 / 03DC25 / GPIC) (Chlamydophila caviae): guaA (Q822V6; by sequence model)
- Chlamydia felis (strain Fe/C-56) (Chlamydophila felis): guaA (Q254T8; by sequence model)
- Chlamydia muridarum (strain MoPn / Nigg): guaA (Q9PKM3)
- Chlamydia pneumoniae (Chlamydophila pneumoniae): guaA (Q9Z913)
- Chlorobaculum tepidum (strain ATCC 49652 / DSM 12025 / NBRC 103806 / TLS) (Chlorobium tepidum): guaA (Q8KFZ5; by sequence model)
- Chlorobium chlorochromatii (strain CaD3): guaA (Q3AT13; by sequence model)
- Chlorobium limicola (strain DSM 245 / NBRC 103803 / 6330): guaA (B3EEV3; by sequence model)
- Chlorobium luteolum (strain DSM 273 / BCRC 81028 / 2530) (Pelodictyon luteolum): guaA (Q3B1J3; by sequence model)
- Chlorobium phaeobacteroides (strain BS1): guaA (B3ELI1; by sequence model)
- Chlorobium phaeobacteroides (strain DSM 266 / SMG 266 / 2430): guaA (A1BD85; by sequence model)
- Chlorobium phaeovibrioides (strain DSM 265 / 1930) (Prosthecochloris vibrioformis (strain DSM 265)): guaA (A4SGJ0; by sequence model)
- Chloroherpeton thalassium (strain ATCC 35110 / GB-78): guaA (B3QYF4; by sequence model)
- Christiangramia forsetii (strain DSM 17595 / CGMCC 1.15422 / KT0803) (Gramella forsetii): guaA (A0M3J8; by sequence model)
- Chromobacterium violaceum (strain ATCC 12472 / DSM 30191 / JCM 1249 / CCUG 213 / NBRC 12614 / NCIMB 9131 / NCTC 9757 / MK): guaA (Q7NSG1; by sequence model)
- Citrobacter koseri (strain ATCC BAA-895 / CDC 4225-83 / SGSC4696): guaA (A8AD80; by sequence model)
- Clostridioides difficile (strain 630) (Peptoclostridium difficile): guaA (Q18CT8; by sequence model)
- Clostridium acetobutylicum (strain ATCC 824 / DSM 792 / JCM 1419 / IAM 19013 / LMG 5710 / NBRC 13948 / NRRL B-527 / VKM B-1787 / 2291 / W): guaA (Q97FM9; by sequence model)
- Clostridium beijerinckii (strain ATCC 51743 / NCIMB 8052) (Clostridium acetobutylicum): guaA (A6LQ90; by sequence model)
- Clostridium botulinum (strain 657 / Type Ba4): guaA (C3KUC5; by sequence model)
- Clostridium botulinum (strain ATCC 19397 / Type A): guaA (A7FYP0; by sequence model)
- Clostridium botulinum (strain Alaska E43 / Type E3): guaA (B2UZ05; by sequence model)
- Clostridium botulinum (strain Eklund 17B / Type B): guaA (B2TIX3; by sequence model)
- Clostridium botulinum (strain Hall / ATCC 3502 / NCTC 13319 / Type A): guaA (A5I720; by sequence model)
- Clostridium botulinum (strain Kyoto / Type A2): guaA (C1FLV2; by sequence model)
- Clostridium botulinum (strain Langeland / NCTC 10281 / Type F): guaA (A7GIN0; by sequence model)
- Clostridium botulinum (strain Loch Maree / Type A3): guaA (B1L1J7; by sequence model)
- Clostridium botulinum (strain Okra / Type B1): guaA (B1IFD1; by sequence model)
- Clostridium kluyveri (strain ATCC 8527 / DSM 555 / NBRC 12016 / NCIMB 10680 / K1): guaA (A5N5D9; by sequence model)
- Clostridium kluyveri (strain NBRC 12016): guaA (B9DYY7; by sequence model)
- Clostridium novyi (strain NT): guaA (A0Q2S8; by sequence model)
- Clostridium perfringens (strain 13 / Type A): guaA (Q8XI46; by sequence model)
- Clostridium tetani (strain Massachusetts / E88): guaA (Q891G7; by sequence model)
- Colwellia psychrerythraea (strain 34H / ATCC BAA-681) (Vibrio psychroerythus): guaA (Q47WD1; by sequence model)
- Corynebacterium ammoniagenes (Brevibacterium ammoniagenes): guaA (O52831)
- Corynebacterium diphtheriae (strain ATCC 700971 / NCTC 13129 / Biotype gravis): guaA (P60499; by sequence model)
- Corynebacterium efficiens (strain DSM 44549 / YS-314 / AJ 12310 / JCM 11189 / NBRC 100395): guaA (Q8FRZ3; by sequence model)
- Corynebacterium glutamicum (strain ATCC 13032 / DSM 20300 / JCM 1318 / BCRC 11384 / CCUG 27702 / LMG 3730 / NBRC 12168 / NCIMB 10025 / NRRL B-2784 / 534): guaA (Q8NSR1; by sequence model)
- Corynebacterium glutamicum (strain R): guaA (A4QBV0; by sequence model)
- Corynebacterium jeikeium (strain K411): guaA (Q4JTG0; by sequence model)
- Coxiella burnetii (strain CbuG_Q212) (Coxiella burnetii (strain Q212)): guaA (B6IZE2; by sequence model)
- Coxiella burnetii (strain CbuK_Q154) (Coxiella burnetii (strain Q154)): guaA (B6J7Z4; by sequence model)
- Coxiella burnetii (strain Dugway 5J108-111): guaA (A9KGD5; by sequence model)
- Coxiella burnetii (strain RSA 331 / Henzerling II): guaA (A9N8L6; by sequence model)
- Coxiella burnetii (strain RSA 493 / Nine Mile phase I): guaA (Q83BZ6; by sequence model)
- Crocosphaera subtropica (strain ATCC 51142 / BH68) (Cyanothece sp. (strain ATCC 51142)): guaA (B1WY30; by sequence model)
- Cronobacter sakazakii (strain ATCC BAA-894) (Enterobacter sakazakii): guaA (A7MGU1; by sequence model)
- Cryptococcus deneoformans (strain JEC21 / ATCC MYA-565) (Cryptococcus neoformans var. neoformans serotype D): GUA1 (Q5K9E9; by similarity)
- Cupriavidus metallidurans (strain ATCC 43123 / DSM 2839 / NBRC 102507 / CH34) (Ralstonia metallidurans): guaA (Q1LND0; by sequence model)
- Cupriavidus necator (strain ATCC 17699 / DSM 428 / KCTC 22496 / NCIMB 10442 / H16 / Stanier 337) (Ralstonia eutropha): guaA (Q0KA43; by sequence model)
- Cupriavidus pinatubonensis (strain JMP 134 / LMG 1197) (Cupriavidus necator (strain JMP 134)): guaA (Q470G4; by sequence model)
- Cupriavidus taiwanensis (strain DSM 17343 / BCRC 17206 / CCUG 44338 / CIP 107171 / LMG 19424 / R1) (Ralstonia taiwanensis (strain LMG 19424)): guaA (B3R290; by sequence model)
- Cutibacterium acnes (strain DSM 16379 / KPA171202) (Propionibacterium acnes): guaA (Q6A6X1; by sequence model)
- Cytophaga hutchinsonii (strain ATCC 33406 / DSM 1761 / CIP 103989 / NBRC 15051 / NCIMB 9469 / D465): guaA (Q11WK3; by sequence model)
- Debaryomyces hansenii (strain ATCC 36239 / CBS 767 / BCRC 21394 / JCM 1990 / NBRC 0083 / IGC 2968) (Yeast) (Torulaspora hansenii): GUA1 (Q6BLS3; by similarity)
- Dechloromonas aromatica (strain RCB): guaA (Q47DK8; by sequence model)
- Dehalococcoides mccartyi (strain ATCC BAA-2266 / KCTC 15142 / 195) (Dehalococcoides ethenogenes (strain 195)): guaA (Q3Z886; by sequence model)
- Dehalococcoides mccartyi (strain CBDB1): guaA (Q3ZXH7; by sequence model)
- Deinococcus deserti (strain DSM 17065 / CIP 109153 / LMG 22923 / VCD115): guaA (C1D0M2; by sequence model)
- Deinococcus geothermalis (strain DSM 11300 / CIP 105573 / AG-3a): guaA (Q1J0T4; by sequence model)
- Deinococcus radiodurans (strain ATCC 13939 / DSM 20539 / JCM 16871 / CCUG 27074 / LMG 4051 / NBRC 15346 / NCIMB 9279 / VKM B-1422 / R1): guaA (Q9RT91)
- Desulfotalea psychrophila (strain LSv54 / DSM 12343): guaA (Q6APU2; by sequence model)
- Dictyostelium discoideum (Social amoeba): guaA (P32073)
- Dinoroseobacter shibae (strain DSM 16493 / NCIMB 14021 / DFL 12): guaA (A8LKW5; by sequence model)
- Ectopseudomonas mendocina (strain ymp) (Pseudomonas mendocina): guaA (A4XY17; by sequence model)
- Edwardsiella ictaluri (strain 93-146): guaA (C5BER5; by sequence model)
- Ehrlichia canis (strain Jake): guaA (Q3YT30; by sequence model)
- Ehrlichia chaffeensis (strain ATCC CRL-10679 / Arkansas): guaA (Q2GHY2; by sequence model)
- Ehrlichia ruminantium (strain Gardel): guaA (Q5FF75; by sequence model)
- Ehrlichia ruminantium (strain Welgevonden): guaA (Q5HCA2; by sequence model)
- Elusimicrobium minutum (strain Pei191): guaA (B2KCS8; by sequence model)
- Enterobacter sp. (strain 638): guaA (A4WD82; by sequence model)
- Enterococcus faecalis (strain ATCC 700802 / V583): guaA (Q839J8; by sequence model)
- Eremothecium gossypii (strain ATCC 10895 / CBS 109.51 / FGSC 9923 / NRRL Y-1056) (Yeast) (Ashbya gossypii): GUA1 (Q756B7; by similarity)
- Escherichia coli (strain 55989 / EAEC): guaA (B7LCP7; by sequence model)
- Escherichia coli (strain ATCC 8739 / DSM 1576 / NBRC 3972 / NCIMB 8545 / WDCM 00012 / Crooks): guaA (B1IWF4; by sequence model)
- Escherichia coli (strain K12 / DH10B): guaA (B1XAY2; by sequence model)
- Escherichia coli (strain K12 / MC4100 / BW2952): guaA (C4ZX82; by sequence model)
- Escherichia coli (strain SE11): guaA (B6I579; by sequence model)
- Escherichia coli (strain SMS-3-5 / SECEC): guaA (B1LNF9; by sequence model)
- Escherichia coli (strain UTI89 / UPEC): guaA (Q1R8M9; by sequence model)
- Escherichia coli O127:H6 (strain E2348/69 / EPEC): guaA (B7UGU5; by sequence model)
- Escherichia coli O139:H28 (strain E24377A / ETEC): guaA (A7ZPV1; by sequence model)
- Escherichia coli O157:H7: guaA (P64295; by sequence model)
- Escherichia coli O157:H7 (strain EC4115 / EHEC): guaA (B5Z0X6; by sequence model)
- Escherichia coli O17:K52:H18 (strain UMN026 / ExPEC): guaA (B7N691; by sequence model)
- Escherichia coli O1:K1 / APEC: guaA (A1AE43; by sequence model)
- Escherichia coli O45:K1 (strain S88 / ExPEC): guaA (B7MHY8; by sequence model)
- Escherichia coli O6:H1 (strain CFT073 / ATCC 700928 / UPEC): guaA (P64294; by sequence model)
- Escherichia coli O6:K15:H31 (strain 536 / UPEC): guaA (Q0TEY1; by sequence model)
- Escherichia coli O7:K1 (strain IAI39 / ExPEC): guaA (B7NQV3; by sequence model)
- Escherichia coli O8 (strain IAI1): guaA (B7M7L1; by sequence model)
- Escherichia coli O81 (strain ED1a): guaA (B7MYD5; by sequence model)
- Escherichia coli O9:H4 (strain HS): guaA (A8A313; by sequence model)
- Escherichia fergusonii (strain ATCC 35469 / DSM 13698 / CCUG 18766 / IAM 14443 / JCM 21226 / LMG 7866 / NBRC 102419 / NCTC 12128 / CDC 0568-73): guaA (B7LKD4; by sequence model)
- Exiguobacterium artemiae (strain DSM 17290 / CCUG 55495 / CIP 109462 / JCM 13490 / 255-15) (Exiguobacterium sibiricum): guaA (B1YIZ1; by sequence model)
- Finegoldia magna (strain ATCC 29328 / DSM 20472 / WAL 2508) (Peptostreptococcus magnus): guaA (B0S0S7; by sequence model)
- Flavobacterium johnsoniae (strain ATCC 17061 / DSM 2064 / JCM 8514 / BCRC 14874 / CCUG 350202 / NBRC 14942 / NCIMB 11054 / UW101) (Cytophaga johnsonae): guaA (A5FHB4; by sequence model)
- Flavobacterium psychrophilum (strain ATCC 49511 / DSM 21280 / CIP 103535 / JIP02/86): guaA (A6H0T6; by sequence model)
- Francisella philomiragia subsp. philomiragia (strain ATCC 25017 / CCUG 19701 / FSC 153 / O#319-036): guaA (B0U0B2; by sequence model)
- Francisella tularensis subsp. holarctica (strain FTNF002-00 / FTA): guaA (A7NCA3; by sequence model)
- Francisella tularensis subsp. holarctica (strain LVS): guaA (Q2A3D4; by sequence model)
- Francisella tularensis subsp. holarctica (strain OSU18): guaA (Q0BLV0; by sequence model)
- Francisella tularensis subsp. mediasiatica (strain FSC147): guaA (B2SGK4; by sequence model)
- Francisella tularensis subsp. novicida (strain ATCC 15482 / CCUG 33449 / U112): guaA (A0Q6C0; by sequence model)
- Francisella tularensis subsp. tularensis (strain FSC 198): guaA (Q14HJ0; by sequence model)
- Francisella tularensis subsp. tularensis (strain SCHU S4 / Schu 4): guaA (Q5NG38; by sequence model)
- Francisella tularensis subsp. tularensis (strain WY96-3418): guaA (A4IXW6; by sequence model)
- Fructilactobacillus sanfranciscensis (Lactobacillus sanfranciscensis): guaA (P83540)
- Fusobacterium nucleatum subsp. nucleatum (strain ATCC 25586 / DSM 15643 / BCRC 10681 / CIP 101130 / JCM 8532 / KCTC 2640 / LMG 13131 / VPI 4355): guaA (Q8RDR4; by sequence model)
- Gemmatimonas aurantiaca (strain DSM 14586 / JCM 11422 / NBRC 100505 / T-27): guaA (C1A3W7; by sequence model)
- Geobacillus kaustophilus (strain HTA426): guaA (Q5L3E1; by sequence model)
- Geobacter metallireducens (strain ATCC 53774 / DSM 7210 / GS-15): guaA (Q39TA7; by sequence model)
- Geobacter sulfurreducens (strain ATCC 51573 / DSM 12127 / PCA): guaA (P60500; by sequence model)
- Geotalea daltonii (strain DSM 22248 / JCM 15807 / FRC-32) (Geobacter daltonii): guaA (B9M9G4; by sequence model)
- Gibberella zeae (strain ATCC MYA-4620 / CBS 123657 / FGSC 9075 / NRRL 31084 / PH-1) (Wheat head blight fungus) (Fusarium graminearum): GUA1 (Q4HXF0; by similarity)
- Gillisella ampelina (strain ATCC BAA-846 / DSM 112012 / S4) (Agrobacterium vitis): guaA (B9JZA3; by sequence model)
- Glaesserella parasuis serovar 5 (strain SH0165) (Haemophilus parasuis): guaA (B8F3T2; by sequence model)
- Gloeobacter violaceus (strain ATCC 29082 / PCC 7421): guaA (Q7NHC2; by sequence model)
- Gloeothece citriformis (strain PCC 7424) (Cyanothece sp. (strain PCC 7424)): guaA (B7K8T7; by sequence model)
- Gluconobacter oxydans (strain 621H) (Gluconobacter suboxydans): guaA (Q5FPL0; by sequence model)
- Haemophilus ducreyi (strain 35000HP / ATCC 700724): guaA (Q7VLE9; by sequence model)
- Haemophilus influenzae (strain 86-028NP): guaA (Q4QNW4; by sequence model)
- Haemophilus influenzae (strain ATCC 51907 / DSM 11121 / KW20 / Rd): guaA (P44335)
- Haemophilus influenzae (strain PittEE): guaA (A5UAR3; by sequence model)
- Haemophilus influenzae (strain PittGG): guaA (A5UG27; by sequence model)
- Hahella chejuensis (strain KCTC 2396): guaA (Q2SCJ3; by sequence model)
- Halalkalibacterium halodurans (strain ATCC BAA-125 / DSM 18197 / FERM 7344 / JCM 9153 / C-125) (Bacillus halodurans): guaA (Q9KF78)
- Haloarcula marismortui (strain ATCC 43049 / DSM 3752 / JCM 8966 / VKM B-1809) (Halobacterium marismortui): guaAB (Q5UX56; by sequence model); guaAA (Q5V1K0; by sequence model)
- Halobacterium salinarum (strain ATCC 29341 / DSM 671 / R1): guaAB (B0R6G1; by sequence model)
- Halobacterium salinarum (strain ATCC 700922 / JCM 11081 / NRC-1) (Halobacterium halobium): guaAB (Q9HP33); guaAA (Q9HSH4; by sequence model)
- Haloquadratum walsbyi (strain DSM 16790 / HBSQ001): guaAA (Q18KM8; by sequence model)
- Halorubrum lacusprofundi (strain ATCC 49239 / DSM 5036 / JCM 8891 / ACAM 34): guaAB (B9LTX1; by sequence model)
- Halothermothrix orenii (strain H 168 / OCM 544 / DSM 9562): guaA (B8D0Z5; by sequence model)
- Hamiltonella defensa subsp. Acyrthosiphon pisum (strain 5AT): guaA (C4K7H1; by sequence model)
- Helicobacter acinonychis (strain Sheeba): guaA (Q17YH9; by sequence model)
- Helicobacter hepaticus (strain ATCC 51449 / 3B1): guaA (Q7VG78)
- Helicobacter pylori (strain ATCC 700392 / 26695) (Campylobacter pylori): guaA (O25165)
- Helicobacter pylori (strain DSM 105292 / G27): guaA (B5Z842; by sequence model)
- Helicobacter pylori (strain HPAG1): guaA (Q1CSM2; by sequence model)
- Helicobacter pylori (strain J99 / ATCC 700824) (Campylobacter pylori J99): guaA (Q9ZKG4)
- Helicobacter pylori (strain P12): guaA (B6JMN5; by sequence model)
- Helicobacter pylori (strain Shi470): guaA (B2UUF1; by sequence model)
- Heliobacterium modesticaldum (strain ATCC 51547 / Ice1): guaA (B0TI09; by sequence model)
- Herminiimonas arsenicoxydans: guaA (A4G4U7; by sequence model)
- Histophilus somni (strain 129Pt) (Haemophilus somnus): guaA (Q0I2D2; by sequence model)
- Histophilus somni (strain 2336) (Haemophilus somnus): guaA (B0USI5; by sequence model)
- Hydrogenovibrio crunogenus (strain DSM 25203 / XCL-2) (Thiomicrospira crunogena): guaA (Q31F66; by sequence model)
- Idiomarina loihiensis (strain ATCC BAA-735 / DSM 15497 / L2-TR): guaA (Q5QWW5; by sequence model)
- Ignicoccus hospitalis (strain KIN4/I / DSM 18386 / JCM 14125): guaAA (A8AC69; by sequence model)
- Janthinobacterium sp. (strain Marseille) (Minibacterium massiliensis): guaA (A6SZM5; by sequence model)
- Klebsiella pneumoniae subsp. pneumoniae (strain ATCC 700721 / MGH 78578): guaA (A6TCC2; by sequence model)
- Klebsiella variicola (strain 342) (Klebsiella pneumoniae): guaA (B5XNM4; by sequence model)
- Kluyveromyces lactis (strain ATCC 8585 / CBS 2359 / DSM 70799 / NBRC 1267 / NRRL Y-1140 / WM37) (Yeast) (Candida sphaerica): GUA1 (Q6CU71; by similarity)
- Lachnospira eligens (strain ATCC 27750 / DSM 3376 / VPI C15-48 / C15-B4) (Eubacterium eligens): guaA (C4Z3X1; by sequence model)
- Lacticaseibacillus casei (strain BL23) (Lactobacillus casei): guaA (B3W952; by sequence model)
- Lacticaseibacillus paracasei (strain ATCC 334 / BCRC 17002 / CCUG 31169 / CIP 107868 / KCTC 3260 / NRRL B-441) (Lactobacillus paracasei): guaA (Q036Y5; by sequence model)
- Lacticaseibacillus rhamnosus (Lactobacillus rhamnosus): guaA (O85192)
- Lactiplantibacillus plantarum (strain ATCC BAA-793 / NCIMB 8826 / WCFS1) (Lactobacillus plantarum): guaA (Q88Y74; by sequence model)
- Lactobacillus acidophilus (strain ATCC 700396 / NCK56 / N2 / NCFM): guaA (Q5FMD6; by sequence model)
- Lactobacillus delbrueckii subsp. bulgaricus (strain ATCC 11842 / DSM 20081 / BCRC 10696 / JCM 1002 / NBRC 13953 / NCIMB 11778 / NCTC 12712 / WDCM 00102 / Lb 14): guaA (Q1GBU7; by sequence model)
- Lactobacillus delbrueckii subsp. bulgaricus (strain ATCC BAA-365 / Lb-18): guaA (Q04CA4; by sequence model)
- Lactobacillus gasseri (strain ATCC 33323 / DSM 20243 / BCRC 14619 / CIP 102991 / JCM 1131 / KCTC 3163 / NCIMB 11718 / NCTC 13722 / AM63): guaA (Q046I2; by sequence model)
- Lactobacillus johnsonii (strain CNCM I-12250 / La1 / NCC 533): guaA (Q74LF7; by sequence model)
- Lactococcus lactis subsp. cremoris (strain MG1363): guaA (Q9Z6H4)
- Lactococcus lactis subsp. cremoris (strain SK11): guaA (Q02Y87; by sequence model)
- Lactococcus lactis subsp. lactis (strain IL1403) (Streptococcus lactis): guaA (Q9CFJ0)
- Latilactobacillus sakei subsp. sakei (strain 23K) (Lactobacillus sakei subsp. sakei): guaA (Q38ZE1; by sequence model)
- Legionella pneumophila (strain Corby): guaA (A5ICM2; by sequence model)
- Legionella pneumophila (strain Lens): guaA (Q5WVX4; by sequence model)
- Legionella pneumophila (strain Paris): guaA (Q5X4I9; by sequence model)
- Legionella pneumophila subsp. pneumophila (strain Philadelphia 1 / ATCC 33152 / DSM 7513): guaA (Q5ZUS0; by sequence model)
- Leifsonia xyli subsp. xyli (strain CTCB07): guaA (Q6AD51; by sequence model)
- Leptospira interrogans serogroup Icterohaemorrhagiae serovar Lai (strain 56601): guaA (Q8F4F4)
- Leptospira interrogans serogroup Icterohaemorrhagiae serovar copenhageni (strain Fiocruz L1-130): guaA (Q72RB7)
- Ligilactobacillus salivarius (strain UCC118) (Lactobacillus salivarius): guaA (Q1WRY8; by sequence model)
- Limosilactobacillus reuteri (strain DSM 20016) (Lactobacillus reuteri): guaA (A5VLY3; by sequence model)
- Limosilactobacillus reuteri subsp. reuteri (strain JCM 1112) (Lactobacillus reuteri): guaA (B2G994; by sequence model)
- Listeria innocua serovar 6a (strain ATCC BAA-680 / CLIP 11262): guaA (Q92CU0; by sequence model)
- Listeria monocytogenes serotype 4b (strain F2365): guaA (Q720X7; by sequence model)
- Listeria monocytogenes serovar 1/2a (strain ATCC BAA-679 / EGD-e): guaA (Q8Y822; by sequence model)
- Listeria welshimeri serovar 6b (strain ATCC 35897 / DSM 20650 / CCUG 15529 / CIP 8149 / NCTC 11857 / SLCC 5334 / V8): guaA (A0AHK7; by sequence model)
- Macrococcoides caseolyticum (strain JCSC5402) (Macrococcus caseolyticus): guaA (B9E8Y0; by sequence model)
- Malacoplasma penetrans (strain HF-2) (Mycoplasma penetrans): guaA (Q8EWS9; by sequence model)
- Mannheimia succiniciproducens (strain KCTC 0769BP / MBEL55E): guaA (Q65UI1; by sequence model)
- Maridesulfovibrio salexigens (strain ATCC 14822 / DSM 2638 / NCIMB 8403 / VKM B-1763) (Desulfovibrio salexigens): guaA (C6BSD8; by sequence model)
- Marinobacter nauticus (strain ATCC 700491 / DSM 11845 / VT8) (Marinobacter aquaeolei): guaA (A1U1E2; by sequence model)

Enzyme classification: EC 6.3.5.2, GMP synthase (glutamine-hydrolyzing)
Gene Ontology function: GO:0003922 GMP synthase (glutamine-hydrolyzing) activity
Cross-references: EcoCyc GMP-SYN-GLUT-RXN; MetaCyc GMP-SYN-GLUT-RXN; M-CSA M0234; Reactome R-HSA-73792.6; KEGG R01231
Comment: Multi-step reaction: RHEA:15889 and RHEA:18301
Rhea entry RHEA:11680. (part 1 of 2)
